# Lifirafenib (USAN/INN)
KEGG drug D11410

Properties
Formula: C25H17F3N4O3
Exact mass: 478.1253
Mol weight: 478.42

Efficacy
Antineoplastic

Targets
BRAF
EGFR

Pathways of the targets
MAPK signaling pathway (hsa04010)
ErbB signaling pathway (hsa04012)
Pathways in cancer (hsa05200)

Classification
Target-based classification of drugs > Protein kinases > Serine/threonine kinases > TKL group > BRAF
Target-based classification of drugs > Protein kinases > Receptor tyrosine kinases (RTK) > EGFR family > EGFR

Comment
Chemical structure group: DG03009

Cross-references
CAS: 1446090-79-4
PubChem: 384585388
PDB-CCD: 3K3[PDBj]
